Pathway: pentose phosphate pathway
Organism: Cunninghamella elegans

Class: Carbohydrate degradation

Sub-pathway: D-ribulose 5-phosphate from D-glucose 6-phosphate (oxidative stage)
Step 3 of 3: 6-phosphogluconate dehydrogenase, decarboxylating, gene 6-PGD, UniProt O60037, EC 1.1.1.44
  6-phospho-D-gluconate + NADP(+) = D-ribulose 5-phosphate + CO2 + NADPH [RHEA:10116]
  Function: Catalyzes the oxidative decarboxylation of 6-phosphogluconate to ribulose 5-phosphate and CO(2), with concomitant reduction of NADP to NADPH.
